MNXR105748: Y+LAT2 Utilized transport

Reaction: L-proline [side 1] + Na(+) [side 1] + L-methionine [side 2] = L-proline [side 2] + Na(+) [side 2] + L-methionine [side 1]
Mass and charge balanced. Transport between compartments.
Compounds:
- L-proline (MNXM114; chebi:60039), C5H9NO2, charge 0, SMILES O=C([O-])[C@@H]1CCC[NH2+]1
- Na(+) (MNXM27; chebi:29101), Na, charge 1, SMILES [Na+]
- L-methionine (MNXM738804; chebi:57844), C5H11NO2S, charge 0, SMILES CSCC[C@H]([NH3+])C(=O)[O-]

The same reaction in each source database:
- BiGG r1826 (Y+LAT2 Utilized transport): Sodium [cytosol] + L-Proline [cytosol] + L-Methionine [extracellular] = L-Methionine [cytosol] + Sodium [extracellular] + L-Proline [extracellular]
- VMH r1826: Sodium [extracellular] + L-methionine [cytosol] + L-proline [extracellular] => Sodium [cytosol] + L-methionine [extracellular] + L-proline [cytosol]
